Lipopolysaccharide Biosynthesis Recycling in Escherichia coli HS
Subsystem of iEcHS_1320, a genome-scale metabolic model of Escherichia coli HS. It holds 2 reactions and 6 genes.

- Periplasmic lipid A binding protein + 1' Phosphoethanolamin lipidIVa => 1' Phosphoethanolamin lipidIVa in the periplasm. Phosphoethanolamine lipid IVa transport via vector periplasm to extracellular, encoded by (lptB [EcHS_A3394] and EcHS_A4517 and EcHS_A4518) or (lptB [EcHS_A3394] and EcHS_A4517 and EcHS_A4518 and EcHS_A3392).
- 1' Phosphoethanolamin lipidIVa [periplasm] => Periplasmic lipid A binding protein [periplasm] + 1' Phosphoethanolamin lipidIVa [extracellular space]. Phosphoethanolamine lipid IVa transport via vector periplasm to extracellular, encoded by imp [EcHS_A0060] and EcHS_A0693.